MNXR164379: glutathione gamma-glutamate hydrolase

Reaction: indol-3-ylmethylisothiocyanate-[gamma-Glu-Cys} + H2O = L-glutamate + indol-3-ylmethylisothiocyanate-L-cysteine
Mass and charge balanced.
EC numbers: 3.4.19.13 (glutathione gamma-glutamate hydrolase)

The same reaction in each source database:
- MetaCyc RXN-19574: indol-3-ylmethylisothiocyanate-[gamma-Glu-Cys} + H2O => indol-3-ylmethylisothiocyanate-L-cysteine + L-glutamate
